Curated chemical-gene interactions, Comparative Toxicogenomics Database
Organism: Rattus norvegicus

The compound results in increased expression of protein:
- Clu, Havcr1 (PMID 28408883)

Interactions in context:
- [alisol A co-treated with the compound co-treated with alisol B co-treated with alisol B 23-acetate co-treated with alisol C 23-acetate co-treated with alisol F co-treated with alisol F 24-acetate] results in decreased expression of ARRDC3 mRNA (PMID 33035272)
- [alisol A co-treated with the compound co-treated with alisol B co-treated with alisol B 23-acetate co-treated with alisol C 23-acetate co-treated with alisol F co-treated with alisol F 24-acetate] results in increased expression of CHAC1 mRNA (PMID 33035272)
- [alisol A co-treated with the compound co-treated with alisol B co-treated with alisol B 23-acetate co-treated with alisol C 23-acetate co-treated with alisol F co-treated with alisol F 24-acetate] results in decreased expression of CYP4A2 mRNA (PMID 33035272)
- [alisol A co-treated with the compound co-treated with alisol B co-treated with alisol B 23-acetate co-treated with alisol C 23-acetate co-treated with alisol F co-treated with alisol F 24-acetate] results in increased expression of FABP12 mRNA (PMID 33035272)
- [alisol A co-treated with the compound co-treated with alisol B co-treated with alisol B 23-acetate co-treated with alisol C 23-acetate co-treated with alisol F co-treated with alisol F 24-acetate] results in increased expression of FAM13A mRNA (PMID 33035272)
- [alisol A co-treated with the compound co-treated with alisol B co-treated with alisol B 23-acetate co-treated with alisol C 23-acetate co-treated with alisol F co-treated with alisol F 24-acetate] results in decreased expression of GGT1 mRNA (PMID 33035272)
- [alisol A co-treated with the compound co-treated with alisol B co-treated with alisol B 23-acetate co-treated with alisol C 23-acetate co-treated with alisol F co-treated with alisol F 24-acetate] results in increased expression of GREB1L mRNA (PMID 33035272)
- [alisol A co-treated with the compound co-treated with alisol B co-treated with alisol B 23-acetate co-treated with alisol C 23-acetate co-treated with alisol F co-treated with alisol F 24-acetate] results in increased expression of HBA-A3 mRNA (PMID 33035272)
- [alisol A co-treated with the compound co-treated with alisol B co-treated with alisol B 23-acetate co-treated with alisol C 23-acetate co-treated with alisol F co-treated with alisol F 24-acetate] results in increased expression of INSIG1 mRNA (PMID 33035272)
- [alisol A co-treated with the compound co-treated with alisol B co-treated with alisol B 23-acetate co-treated with alisol C 23-acetate co-treated with alisol F co-treated with alisol F 24-acetate] results in decreased expression of KRT20 mRNA (PMID 33035272)
- [alisol A co-treated with the compound co-treated with alisol B co-treated with alisol B 23-acetate co-treated with alisol C 23-acetate co-treated with alisol F co-treated with alisol F 24-acetate] results in decreased expression of LOX mRNA (PMID 33035272)
- [alisol A co-treated with the compound co-treated with alisol B co-treated with alisol B 23-acetate co-treated with alisol C 23-acetate co-treated with alisol F co-treated with alisol F 24-acetate] results in increased expression of MAPK7 mRNA (PMID 33035272)
- [alisol A co-treated with the compound co-treated with alisol B co-treated with alisol B 23-acetate co-treated with alisol C 23-acetate co-treated with alisol F co-treated with alisol F 24-acetate] results in increased expression of MCPT10 mRNA (PMID 33035272)
- [alisol A co-treated with the compound co-treated with alisol B co-treated with alisol B 23-acetate co-treated with alisol C 23-acetate co-treated with alisol F co-treated with alisol F 24-acetate] results in increased expression of MPP7 mRNA (PMID 33035272)
- [alisol A co-treated with the compound co-treated with alisol B co-treated with alisol B 23-acetate co-treated with alisol C 23-acetate co-treated with alisol F co-treated with alisol F 24-acetate] results in decreased expression of MYBL1 mRNA (PMID 33035272)
- [alisol A co-treated with the compound co-treated with alisol B co-treated with alisol B 23-acetate co-treated with alisol C 23-acetate co-treated with alisol F co-treated with alisol F 24-acetate] results in increased expression of NOCT mRNA (PMID 33035272)
- [alisol A co-treated with the compound co-treated with alisol B co-treated with alisol B 23-acetate co-treated with alisol C 23-acetate co-treated with alisol F co-treated with alisol F 24-acetate] results in decreased expression of NR1D1 mRNA (PMID 33035272)
- [alisol A co-treated with the compound co-treated with alisol B co-treated with alisol B 23-acetate co-treated with alisol C 23-acetate co-treated with alisol F co-treated with alisol F 24-acetate] results in decreased expression of S100A9 mRNA (PMID 33035272)
- [alisol A co-treated with the compound co-treated with alisol B co-treated with alisol B 23-acetate co-treated with alisol C 23-acetate co-treated with alisol F co-treated with alisol F 24-acetate] results in decreased expression of VXN mRNA (PMID 33035272)

Effects on cell and tissue processes:
- [[alisol A co-treated with the compound co-treated with alisol B co-treated with alisol B 23-acetate co-treated with alisol C 23-acetate co-treated with alisol F co-treated with alisol F 24-acetate] results in increased negative regulation of cholesterol biosynthetic process] which results in decreased abundance of Cholesterol, in Serum (PMID 33035272)
- [[alisol A co-treated with the compound co-treated with alisol B co-treated with alisol B 23-acetate co-treated with alisol C 23-acetate co-treated with alisol F co-treated with alisol F 24-acetate] results in increased negative regulation of cholesterol biosynthetic process] which results in decreased abundance of Cholesterol, LDL, in Serum (PMID 33035272)
- the compound results in increased positive regulation of inflammatory response, in Kidney (PMID 28408883)

Compound: alisol A 24-acetate (MeSH C457233)
